LINC02209 (Homo sapiens): relations recorded in Comparative Toxicogenomics Database

LINC02209 is affected by benzo[a]pyrene [PMID 27901495].